Reaction: ABZ-SAVLQ + SGFRKMAK(DNP)-NH2 = ABZ-SAVLQSGFRKMAK(DNP)-NH2 + H2O
Not balanced or not checked.

The same reaction in each source database:
- SABIO-RK: H2O + ABZ-SAVLQSGFRKMAK(DNP)-NH2 = ABZ-SAVLQ + SGFRKMAK(DNP)-NH2

Names: SARS coronavirus main proteinase
EC numbers: 3.4.22.69 (SARS coronavirus main proteinase)
Source identifiers: SABIO-RK 15945
MetaNetX MNXR195305
